Pathway: heme A biosynthesis
Organism: Brucella abortus (strain 2308)

Class: Porphyrin-containing compound metabolism

Sub-pathway: heme A from heme O
Step 1 of 1: Heme A synthase, gene ctaA (BAB1_0807), UniProt Q2YNB0, EC 1.17.99.9
  Fe(II)-heme o + 2 A + H2O => Fe(II)-heme a + 2 AH2 [RHEA:63388]
  Cofactors: heme b
  Location: Cell membrane; Multi-pass membrane protein
  Evidence for the pathway: by sequence model
